Category: voltage gated chloride
Organism: Homo sapiens
Source: Almen2009, functional category of intercellular communication
Parent category: ion channel

Members (7):
1. CLCN1, CLCN2, CLCN4, CLCN5, CLCN6, CLCNKA, CLCNKB